MNXR108737: 3'-phosphoadenylylsulfate:L-tyrosine-methyl-ester sulfotransferase

Reaction: adenosine 3',5'-bisphosphate + H(+) + L-tyrosine methyl ester 4-sulfate = 3'-phosphoadenylyl sulfate + L-tyrosine methyl ester
Mass and charge balanced.
Compounds:
- adenosine 3',5'-bisphosphate (MNXM1103458; chebi:58343), C10H11N5O10P2, charge -4, SMILES NC1=NC=NC2=C1N=CN2[C@@H]1O[C@H](COP(=O)([O-])[O-])[C@@H](OP(=O)([O-])[O-])[C@H]1O
- H(+) (MNXM1; mnx:PROTON), H, charge 1, SMILES [H+]
- L-tyrosine methyl ester 4-sulfate (MNXM4648; chebi:58377), C10H12NO6S, charge -1, SMILES COC(=O)[C@@H](N)CC1=CC=C(OS(=O)(=O)[O-])C=C1
- 3'-phosphoadenylyl sulfate (MNXM1104555; chebi:58339), C10H11N5O13P2S, charge -4, SMILES NC1=NC=NC2=C1N=CN2[C@@H]1O[C@H](COP(=O)([O-])OS(=O)(=O)[O-])[C@@H](OP(=O)([O-])[O-])[C@H]1O
- L-tyrosine methyl ester (MNXM4647; chebi:17215), C10H13NO3, charge 0, SMILES COC(=O)[C@@H](N)CC1=CC=C(O)C=C1
EC numbers: 2.8.2.9 (tyrosine-ester sulfotransferase)

The same reaction in each source database:
- KEGG R04213 (3'-phosphoadenylylsulfate:L-tyrosine-methyl-ester sulfotransferase): 3'-Phosphoadenylyl sulfate + L-Tyrosine methyl ester <=> Adenosine 3',5'-bisphosphate + L-Tyrosine methyl ester 4-sulfate
- MetaCyc TYROSINE-ESTER-SULFOTRANSFERASE-RXN: 3'-phosphoadenylyl-sulfate + L-tyrosine-methyl-ester => adenosine 3',5'-bisphosphate + L-tyrosine methyl ester 4-sulfate + H+
- Rhea 19977: L-tyrosine methyl ester + 3'-phosphoadenylyl sulfate = L-tyrosine methyl ester 4-sulfate + adenosine 3',5'-bisphosphate + H(+)
- ModelSEED rxn02941 (3'-Phosphoadenylylsulfate:L-tyrosine-methyl-ester sulfotransferase; 3'-phosphoadenylyl-sulfate:L-tyrosine-methyl-ester sulfotransferase; L-tyrosine methyl ester sulfotransferase; R04213; aryl sulfotransferase IV; tyrosine-ester sulfotransferase): 3-phosphoadenylylsulfate + L-Tyrosine methyl ester = Adenosine 3-5-bisphosphate + H+ + L-Tyrosine methyl ester 4-sulfate
